butylphen
Xenopus laevis, Comparative Toxicogenomics Database, MeSH C006862

Interactions in context:
- butylphen inhibits the reaction [[6-fluorotestosterone co-treated with Norgestrel] binds to and results in increased activity of AR.L protein] (PMID 33049310)
- butylphen binds to and results in increased activity of ESR1.L protein (PMID 33049310)
- butylphen binds to and results in increased activity of ESR2.L protein (PMID 33049310)
